Candidate Homo sapiens genes, from OCR of the figure and alias matching: PCK1, AR, MTOR

Caption: The phosphatidylinositol 3-kinase (PI3K)/AKT/mTOR pathway. Main signaling pathway initiated by growth factors that activate tyrosine kinase to initiate a series of downstream reactions that trigger P13K to generate second messenger (PIP3). PIP3 activates downstream signaling cascade important in cell proliferation, migration, transport, and survival.
Paper: PIK3CA Gene Mutations in Solid Malignancies: Association with Clinicopathological Parameters and Prognosis. Ali Alqahtani, et al. Cancers (Basel). 2020 Jan;12(1):93. PMC7017171, F1
Pathway figure: Phosphatidylinositol 3-kinase (PI3K)/AKT/mTOR pathway
